# tRNA(Asp)
Type: small molecule
Organism: Homo sapiens
Identifier: CHEBI:29186

Targets:
1. tRNA(Asp) (small molecule) up-regulates the quantity of Asp-tRNA(Asp) (small molecule) as its precursor. PMID 28271488